Candidate Homo sapiens genes, from OCR of the figure and alias matching: CFTR, AR, ADO

Caption: ENaC and ASL volume regulation. a In normal airways under high volume conditions, which may occur following glandular secretions, soluble inhibitors of ENaC proteolysis such as SPLUNC1 or purinergic inhibitors such as adenosine or ATP may be diluted to such an extent that ENaC is fully active, leading to Na+-led isotonic ASL absorption with Cl following through the paracellular pathway. Most non-cleaved, silent ENaCs are likely to be converted to cleaved active ENaCs by endogenous cell surface CAPs. Due to low levels of ATP and adenosine, CFTR and TMEM16A (not shown) are inactive and no Cl secretion occurs. b As ASL volume returns to steady-state levels, SPLUNC1 accumulates in the ASL in sufficient quantities to prevent the conversion of silent ENaCs to active ENaCs and SPLUNC1 may also reduce surface ENaC levels. Adenosine also accumulates to sufficient levels to activate CFTR (likely by stimulation of A2B adenosine receptors). This leads to a steady-state ASL height which approximates the height of outstretched cilia (7 µm). c High ASL volume conditions may occur in CF airways after inhalation of hypertonic saline. Under these conditions, Na+ absorption dominates, as in normal airways. d However, as ASL volume is reduced in CF airways, regulatory molecules such as SPLUNC1 are predicted to be ineffective at inhibiting ENaC, leading to an inappropriate reduction in ASL volume. In the absence of CFTR, active A2BR increases cAMP levels to stimulate rather than inactivate ENaC, further driving the reduction in ASL volume. Thus, unlike NL airways, CF airways are unable to make the switch from an absorbing to a secreting epithelia and ASL volume depletion results
Paper: Regulation of the epithelial Na+ channel and airway surface liquid volume by serine proteases. Erol A. Gaillard, et al. Pflugers Arch. ;460(1):1-17. PMC2955882, F4
Pathway figure: ENaC and ASL volume regulation
